Causal activity model. Organism: Danio rerio.

1. activity of eno2 [mutant phenotype: PMID 42320366]
   is causally upstream of or within regulation of axonogenesis [mutant phenotype: PMID 42320366]

Gene products: eno2

Model: Regulation of axonogenesis enabled by eno2 Drer